Reaction: PMF (MNXM01) [side 1] + D-ornithine (MNXM1148) [side 2] = PMF (MNXM01) [side 2] + D-ornithine (MNXM1148) [side 1]
Mass and charge balanced. Transport between compartments.
Compounds:
- PMF (MNXM01; mnx:PMF), H, charge 1, SMILES [H+]
- D-ornithine (MNXM1148; chebi:57668), C5H13N2O2, charge 1, SMILES [NH3+]CCC[C@@H]([NH3+])C(=O)[O-]

The same reaction in each source database:
- BiGG: H+ [cytosol] + D-Ornithine [extracellular] = H+ [extracellular] + D-Ornithine [cytosol]
- BiGG: H+ [peroxisome] + D-Ornithine [cytosol] = H+ [cytosol] + D-Ornithine [peroxisome]
- VMH: h [extracellular] + D-ornithinium(1+) [cytosol] => h [cytosol] + D-ornithinium(1+) [extracellular]
- VMH: h [cytosol] + D-ornithinium(1+) [peroxisome] => h [peroxisome] + D-ornithinium(1+) [cytosol]

Names: Transport of Ornithine, Extracellular Space; Transport of Ornithine, Peroxisomal

Source identifiers: BiGG ORN_Dte, BiGG ORN_Dtx, VMH ORN_Dte, VMH ORN_Dtx
MetaNetX MNXR160192
